Characterised fungal biosynthetic genes: 3-keto-dehydrosulphurenic acid (FunBGCs)

Organism: Antrodia cinnamomea

Genes, in cluster order
- AcSDR6 (XCT42535.1; 247 aa, +): short-chain dehydrogenase/reductase AcSDR6

References: PMID 39617723